B4GALT1-AS1 (Homo sapiens): relations recorded in Comparative Toxicogenomics Database

B4GALT1-AS1 is affected by gold molecular entity [PMID 34973136].